Pathway figure: Schematic model showing the roles of HFD-induced obesity and IL-6 knockout in mouse bone remodeling
Paper: Long-Term Administration of High-Fat Diet Corrects Abnormal Bone Remodeling in the Tibiae of Interleukin-6-Deficient Mice. Wei Feng, et al. J Histochem Cytochem. 2016 Jan;64(1):42-53. PMC4810790, F8
Possible Homo sapiens genes, matched automatically to the figure's text: TNFSF11, TNFRSF11B, IL6

Caption: Schematic model showing the roles of HFD-induced obesity and IL-6 knockout in mouse bone remodeling. IL-6 deficiency enhances bone formation by promoting osteoblastogenesis and suppressing bone resorption through an inhibition of osteoclastic ability and viability. In this process, the increase in osteoclastogenesis associated with enhanced osteoblastogenesis through the RANKL/OPG pathway cannot compensate for the reduced bone resorption that results from the decreased osteoclast activity; this, together, leads to the bone abnormalities observed in IL-6-/- mice. HFD-induced obesity restores the changes that occur in response to IL-6 deficiency through an inhibition of osteoblastogenesis and an increase in osteoclast action, such as osteoclastic resorptive ability and improved cell viability. These changes counteract the effects of IL-6 deficiency and thereby lead to the appearance of a relatively normal phenotype in tibial microstructure in IL-6-/- mice.
